Candidate Homo sapiens genes, from OCR of the figure and alias matching: LATS2, LATS1, DCLK1, AREG, BIRC5

Caption: Signaling pathway model. Overexpression of DCLK1 promotes a stem cell-like phenotype by inducing LATS1-mediated YAP signaling activation, ultimately leading to tumor growth and progression in PCa
Paper: Doublecortin-like kinase 1 promotes stem cell-like properties through the Hippo-YAP pathway in prostate cancer. Donggen Jiang, et al. Int J Med Sci. 2025;22(2). PMC11704687, F6
Pathway figure: Signaling pathway model
